Reaction: NAD(P) + an aldehyde + H2O = NAD(P)H + a carboxylate
Not balanced or not checked.
Compounds:
- NAD(P) (MNXM137; metacycM:NAD-P-OR-NOP), C21H25N7O14P2*, charge -1, SMILES [*]O[C@@H]1[C@H](O)[C@@H](COP(=O)([O-])OP(=O)([O-])OC[C@H]2O[C@@H]([N+]3=CC=CC(C(N)=O)=C3)[C@H](O)[C@@H]2O)O[C@H]1N1C=NC2=C(N)N=CN=C21
- an aldehyde (MNXM277; chebi:17478), CHO*, charge 0, SMILES [*]C=O
- H2O (WATER; mnx:WATER), H2O, charge 0, SMILES [H]O[H]
- NAD(P)H (MNXM162231; metacycM:NADH-P-OR-NOP), C21H26N7O14P2*, charge -2, SMILES [*]O[C@@H]1[C@H](O)[C@@H](COP(=O)([O-])OP(=O)([O-])OC[C@H]2O[C@@H](N3C=CCC(C(N)=O)=C3)[C@H](O)[C@@H]2O)O[C@H]1N1C=NC2=C1N=CN=C2N
- a carboxylate (MNXM739617; metacycM:Carboxylates), CO2*, charge -1, SMILES [*]C(=O)[O-]

The same reaction in each source database:
- MetaCyc: an aldehyde + NAD(P)+ + H2O = a carboxylate + NAD(P)H + 2 H+

Names: aldehyde dehydrogenase [NAD(P)(+)]
EC numbers: 1.2.1.5 (aldehyde dehydrogenase [NAD(P)(+)])
Source identifiers: MetaCyc ALDEHYDE-DEHYDROGENASE-NADORNOP+-RXN
MetaNetX MNXR115683
